Pathway figure: Model of the role of sFKN in microglial phagocytosis and neuroprotection
Paper: Fractalkine Attenuates Excito-neurotoxicity via Microglial Clearance of Damaged Neurons and Antioxidant Enzyme Heme Oxygenase-1 Expression. Mariko Noda, et al. J Biol Chem. 2011 Jan 21;286(3):2308-2319. PMC3023525, F8
Text mining of the figure suggests these Homo sapiens genes: UNK, MAPK3, MFGE8, MAPK1, CX3CR1, HMOX1

Caption: Model of the role of sFKN in microglial phagocytosis and neuroprotection. sFKN, which is secreted from neurons that are damaged by glutamate, promotes microglial phagocytosis of neuronal debris through the release of MFG-E8. sFKN also induces the expression of the antioxidant enzyme HO-1 in microglia via Nrf2 recruitment and activation of the JNK MAPK signaling pathway. The neuroprotective effects of sFKN are also mediated in part by activation of ERK MAPK, although the downstream signaling pathway has not yet been elucidated. Therefore, sFKN may be an intrinsic neuroprotectant for damaged yet surviving neurons.
